Omeprazole
Mus musculus, Comparative Toxicogenomics Database, MeSH D009853

Omeprazole results in decreased activity of protein:
- Cyp1a1, Cyp1a2, Cyp1b1, Cyp2b10, CYP2C9, CYP2D6, Cyp3a11, CYP3A4 (PMID 18420780)
- Ahr (PMID 26272953)

Omeprazole results in increased expression of protein:
- Gast (PMID 12189558)
- Hamp (PMID 31669099)
- Tgfb1 (PMID 36243147)

Omeprazole results in decreased expression of protein:
- Slc40a1 (PMID 31669099)
- Tyr (PMID 25337692)

Omeprazole results in increased expression of mRNA:
- Hamp (PMID 31669099)

Interactions in context:
- Omeprazole inhibits the reaction [Copper affects the localization of ATP7A protein] (PMID 25337692)
- Omeprazole inhibits the reaction [cupric chloride affects the localization of ATP7A protein] (PMID 25337692)
- Omeprazole inhibits the reaction [Ethanol results in decreased activity of CAT protein] (PMID 28849987)
- CFTR protein affects the metabolism of Omeprazole (PMID 15319328)
- Omeprazole inhibits the reaction [Oxygen results in increased expression of CYP1A1 protein] (PMID 26272953)
- Omeprazole promotes the reaction [Oxygen results in decreased expression of CYP1A1 mRNA] (PMID 26272953)
- CYP2C37 protein results in increased metabolism of Omeprazole (PMID 30503582)
- [CYP2C37 protein results in increased metabolism of Omeprazole] which results in increased chemical synthesis of 5-hydroxymethylomeprazole (PMID 30503582)
- Omeprazole results in increased expression of and results in increased activity of CYP2E1 protein (PMID 36243147)
- Omeprazole promotes the reaction [Indomethacin results in increased expression of EGF protein] (PMID 18431645)
- Omeprazole inhibits the reaction [Lipopolysaccharides results in increased expression of IGH protein] (PMID 19447539)
- Omeprazole inhibits the reaction [Ethanol results in decreased expression of IL10 protein] (PMID 26970604)
- Omeprazole promotes the reaction [Oxygen results in decreased expression of KDR protein] (PMID 26272953)
- Omeprazole inhibits the reaction [Acids results in increased activity of MPO protein] (PMID 16091555)
- Omeprazole inhibits the reaction [[Ethanol co-treated with Hydrochloric Acid] results in increased activity of MPO protein] (PMID 27780710)
- Omeprazole inhibits the reaction [Oxygen results in increased expression of NQO1 mRNA] (PMID 26272953)
- Omeprazole inhibits the reaction [Oxygen results in increased expression of NQO1 protein] (PMID 26272953)
- NR1I3 gene mutant form results in decreased metabolism of Omeprazole (PMID 27434302)
- Omeprazole inhibits the reaction [Ethanol results in decreased expression of PCNA protein] (PMID 26970604)
- Omeprazole inhibits the reaction [Ethanol results in increased expression of PTGS2 protein] (PMID 26970604)
- Omeprazole inhibits the reaction [Ethanol results in decreased activity of SOD1 protein] (PMID 28849987)
- Omeprazole inhibits the reaction [Acids affects the localization of TACR1 protein] (PMID 16091555)
- Omeprazole inhibits the reaction [Ethanol results in increased expression of TNF protein] (PMID 26970604)

Effects on cell and tissue processes:
- Omeprazole results in decreased bile acid secretion, in Hepatocytes, Cells, Cultured (PMID 27160211)
- [Omeprazole results in decreased bile acid secretion] which results in decreased secretion of Taurocholic Acid, in Hepatocytes, Cells, Cultured (PMID 27160211)
- Omeprazole inhibits the reaction [Ethanol results in increased cell death], in Stomach, Epithelial Cells (PMID 26970604)
- Omeprazole affects the reaction [[Cisplatin affects choline metabolic process] which affects the abundance of Choline], in Serum (PMID 35447140)
- [Omeprazole affects excretion] which results in increased abundance of Indican, in Urine (PMID 36243147)
- Omeprazole affects the reaction [[Cisplatin affects glutamate metabolic process] which affects the abundance of Pyrrolidonecarboxylic Acid], in Serum (PMID 35447140)
- Omeprazole inhibits the reaction [[Ethanol co-treated with Hydrochloric Acid] results in decreased glutathione biosynthetic process], in Gastric Mucosa (PMID 27780710)
- Omeprazole results in decreased hemoglobin biosynthetic process, in Plasma (PMID 31669099)
- [Omeprazole affects indole metabolic process] which results in increased abundance of Indican, in Plasma (PMID 36243147)
- [Omeprazole affects indole metabolic process] which results in increased abundance of Indican, in Hepatocytes (PMID 36243147)
- Omeprazole inhibits the reaction [Ethanol results in increased leukocyte migration involved in inflammatory response], in Stomach (PMID 26970604)
- Omeprazole inhibits the reaction [Ethanol results in increased lipid catabolic process], in Plasma (PMID 26970604)
- Omeprazole inhibits the reaction [Ethanol results in increased lipid catabolic process], in Stomach (PMID 28849987)
- Omeprazole affects the reaction [[Cisplatin affects L-phenylalanine metabolic process] which affects the abundance of Phenylalanine], in Serum (PMID 35447140)
- Omeprazole inhibits the reaction [Ethanol results in increased nitric oxide biosynthetic process], in Stomach (PMID 26970604)
- Omeprazole promotes the reaction [Oxygen results in increased positive regulation of cellular extravasation], in Lung, Macrophages (PMID 26272953)
- Omeprazole promotes the reaction [Oxygen results in increased positive regulation of inflammatory response], in Lung (PMID 26272953)
- Omeprazole affects the reaction [[Cisplatin affects retinol metabolic process] which affects the abundance of Retinaldehyde], in Serum (PMID 35447140)
- Omeprazole inhibits the reaction [Ethanol results in decreased superoxide dismutase activity], in Plasma (PMID 26970604)
- Omeprazole affects the reaction [[Cisplatin affects xanthine metabolic process] which affects the abundance of Uric Acid], in Serum (PMID 35447140)
- Omeprazole affects the reaction [[Cisplatin affects xanthine metabolic process] which affects the abundance of xanthosine], in Serum (PMID 35447140)
